MNXR188327: Lysine decarboxylase

Reaction: L-lysine + H(+) = CO2 + cadaverine
Mass and charge balanced.
Compounds:
- L-lysine (MNXM1364268; chebi:32551), C6H15N2O2, charge 1, SMILES [NH3+]CCCC[C@H]([NH3+])C(=O)[O-]
- H(+) (MNXM1; mnx:PROTON), H, charge 1, SMILES [H+]
- CO2 (MNXM13; chebi:16526), CO2, charge 0, SMILES O=C=O
- cadaverine (MNXM943; chebi:58384), C5H16N2, charge 2, SMILES [NH3+]CCCCC[NH3+]
EC numbers: 4.1.1.17 (ornithine decarboxylase); 4.1.1.18 (lysine decarboxylase); 4.1.1.19 (arginine decarboxylase); 4.1.1.50 (adenosylmethionine decarboxylase)

The same reaction in each source database:
- BiGG LYSDC (Lysine decarboxylase): 1,5-Diaminopentane + CO2 CO2 = H+ + L-Lysine
- KEGG R00462 (L-lysine carboxy-lyase (cadaverine-forming)): L-Lysine <=> Cadaverine + CO2
- MetaCyc LYSDECARBOX-RXN: L-lysine + H+ => cadaverine + CO2
- Rhea 22352: L-lysine + H(+) = cadaverine + CO2
- SABIO-RK 899: L-Lysine = CO2 + Cadaverine
- ModelSEED rxn00322 (L-lysine carboxy-lyase (cadaverine-forming); L-Lysine carboxy-lyase; L-lysine carboxy-lyase; R00462; lysine decarboxylase): L-Lysine + H+ = CO2 + Cadaverine
- ModelSEED rxn20057 (lysine decarboxylase; L-Lysine carboxy-lyase; L-lysine carboxy-lyase; L-lysine carboxy-lyase (cadaverine-forming); LYSDECARBOX-RXN.d): L-Lysine + H+ = CO2 + Cadaverine
- VMH LYSDC: h + L-lysine => 1,5-Diaminopentane + Carbon dioxide
